Pkp4: innate immunity interactions
Curated in InnateDB. Organism: Mus musculus.

- Eed interacts with Pkp4 (physical association). coimmunoprecipitation, stem cell, embryo, PMID 24457600; affinity chromatography technology, PMID 24457600
- LRRC7 physically interacts with Pkp4 (physical interaction). two hybrid, PMID 17581699